Ortholog: mitochondrial protein import protein ZIM17
KEGG ortholog K17808
Symbol: ZIM17, DNLZ, Tim15

Functional classification
* KEGG Orthology (KO) > Brite Hierarchies > Protein families: genetic information processing > Mitochondrial biogenesis
* Mitochondrial biogenesis > Mitochondrial protein import machinery > Matrix > Other matrix factors

Genes in model organisms
* Homo sapiens (human): DNLZ
* Mus musculus (house mouse): Dnlz
* Drosophila melanogaster (fruit fly): CG12379, CG8206
* Caenorhabditis elegans (nematode): F53A3.7
* Saccharomyces cerevisiae (budding yeast): ZIM17
* Arabidopsis thaliana (thale cress): AT1G68730, ZR3
* Rattus norvegicus (rat): Dnlz
* Danio rerio (zebrafish): dnlz
* Schizosaccharomyces pombe (fission yeast): tim15
* Oryza sativa japonica (Japanese rice): 4331164, 4342100

Cross-references
* GO: 0051087

References
* Burri L et al. Zim17, a novel zinc finger protein essential for protein import into mitochondria. J Biol Chem 279:50243-9 (2004) PMID:15383543
